4-hydroxyphenylacetate degradation in Salmonella dublin

Class: Aromatic compound metabolism

Sub-pathway: pyruvate and succinate semialdehyde from 4-hydroxyphenylacetate
Step 1 of 7: 4-hydroxyphenylacetate 3-monooxygenase reductase component, gene hpaC, UniProt Q9RPU2, EC 1.5.1.36
  a reduced flavin + NAD(+) = an oxidized flavin + NADH + 2 H(+) [RHEA:31303]
Step 4 of 7: 4-hydroxyphenylacetate degradation bifunctional isomerase/decarboxylase, gene hpaG, UniProt Q9RPU5, EC 5.3.3.10, 4.1.1.68
  (2E,4Z)-5-hydroxypenta-2,4-diene-1,2,5-tricarboxylate = (3E,5R)-5-carboxy-2-oxohept-3-enedioate [RHEA:18813]
  (3E,5R)-5-carboxy-2-oxohept-3-enedioate + H(+) = (4Z)-2-oxohept-4-enedioate + CO2 [RHEA:14397]
  Cofactors: Mg(2+)
  Function: Decarboxylates OPET (5-oxo-pent-3-ene-1,2,5-tricarboxylic acid) into HHDD (2-hydroxy-hept-2,4-diene-1,7-dioate) and isomerizes it to OHED (2-oxo-hept-3-ene-1,7-dioate).
Step 5 of 7: 4-hydroxyphenylacetate degradation bifunctional isomerase/decarboxylase, gene hpaG, UniProt Q9RPU5, EC 5.3.3.10, 4.1.1.68
  (2E,4Z)-5-hydroxypenta-2,4-diene-1,2,5-tricarboxylate = (3E,5R)-5-carboxy-2-oxohept-3-enedioate [RHEA:18813]
  (3E,5R)-5-carboxy-2-oxohept-3-enedioate + H(+) = (4Z)-2-oxohept-4-enedioate + CO2 [RHEA:14397]
  Cofactors: Mg(2+)
Step 7 of 7: 4-hydroxy-2-oxo-heptane-1,7-dioate aldolase, gene hpcH, UniProt Q9RPV0, EC 4.1.2.52
  4-hydroxy-2-oxoheptanedioate = succinate semialdehyde + pyruvate [RHEA:25788]
  Cofactors: a divalent metal cation
  Function: Catalyzes the reversible retro-aldol cleavage of 4-hydroxy-2-ketoheptane-1,7-dioate (HKHD) to pyruvate and succinic semialdehyde.
  Evidence for the pathway: by sequence model
